Organism: Homo sapiens

Regulation collected from pathway and interaction resources:
1. CASP3 (Caspase-3) inhibits [this gene product] [HPRD, HPRD-phos, SIGNOR; PMID 12186978]
2. Signalling regulators without a cited paper, each activates [this gene product]: CDC42BPA, PPP1R12A, ROCK1, ROCK2 [Wang]
3. GATA5 (Transcription factor GATA-5) induces transcription of [this gene product] [ExTRI, NTNU.Curated; PMID 11397003]
4. STAT1 (Signal transducer and activator of transcription 1-alpha/beta) regulates transcription of [this gene product] [PAZAR; PMID 17558387]
5. Cleavage at Glu135 by CASP3 [HPRD, SIGNOR; PMID 12186978]
6. Binding partners, no direction known: MYH6 [KEGG, Wang]; MYH7 [HINT, Wang; PMID 28606303, 37258552, 37914935]

Intercellular roles and location: intracellular

Target: MYL3
Identifier: P08590
Protein name: Myosin light chain 3